RAB33A (Homo sapiens): relations recorded in Comparative Toxicogenomics Database
Gene-to-gene relations here were derived automatically, often by joining two papers through a shared chemical. They need not mean that one gene acts on the other.

RAB33A has its expression controlled by NOG [PMID 27188386].
RAB33A is affected by 2,3,7,8-tetrachlorodibenzodioxine [PMID 21632981]; Arsenic Trioxide [PMID 15894607, 20458559]; Licochalcone B [PMID 33647349]; S-(1,2-dichlorovinyl)-L-cysteine [PMID 35811015]; all-trans-retinoic acid [PMID 15894607, 23724009]; belinostat [PMID 27188386]; benzo[a]pyrene [PMID 27901495]; bisphenol A [PMID 25181051, 27685785]; butanal [PMID 26079696]; chloroacetaldehyde [PMID 25596134]; dioxygen [PMID 25596134]; dorsomorphin [PMID 27188386]; entinostat [PMID 26272509, 27188386]; ethyl methanesulfonate [PMID 23649840]; formaldehyde [PMID 23649840]; mercury dibromide [PMID 26272509, 27188386]; methyl methanesulfonate [PMID 23649840]; p-chloromercuribenzoic acid [PMID 26272509, 27188386]; panobinostat [PMID 26272509, 27188386]; pentanal [PMID 26079696]; phenylmercury acetate [PMID 26272509, 27188386]; protein kinase inhibitor [PMID 28003376]; silicon dioxide [PMID 25895662]; sodium dodecyl sulfate [PMID 31734321]; sunitinib [PMID 31533062].
RAB33A is affected by temozolomide [PMID 31758290]; trichostatin A [PMID 24935251]; triclosan [PMID 30510588]; valproic acid [PMID 24935251, 25979313, 26272509, 27188386].